(R)-citramalyl-CoA (cpd25680) in ModelSEED biochemistry

formula C26H37N7O20P3S, charge -5, mass 897.0; SMILES CC(O)(CC(=O)SCCNC(=O)CCNC(=O)[C@H](O)C(C)(C)COP(=O)([O-])OP(=O)([O-])OC[C@H]1O[C@@H](n2cnc3c(N)ncnc32)[C@H](O)[C@@H]1OP(=O)([O-])[O-])C(=O)[O-]; InChIKey XYGOWHUIVNMEIA-FCVHJOHKSA-I

Synonyms: (3R)-citramalyl-CoA; (3R)-citramalyl-coenzyme A(5-); 3'-phosphonatoadenosine 5'-{3-[(3R)-4-({3-[(2-{[(3R)-3-carboxylato-3-hydroxybutanoyl]sulfanyl}ethyl)amino]-3-oxopropyl}amino)-3-hydroxy-2,2-dimethyl-4-oxobutyl] diphosphate}; D-citramalyl-CoA

MetaCyc CPD-9414; ChEBI 75637

Formed in:
- Succinyl-CoA + D-Citramalate <=> Succinate + (R)-citramalyl-CoA (rxn25272)
Consumed in:
- (R)-citramalyl-CoA <=> Pyruvate + Acetyl-CoA (rxn23485, EC 4.1.3.-, 4.1.3.46)